27-hydroxycholesterol
Bos taurus, Comparative Toxicogenomics Database, MeSH C076996

Interactions in context:
- 27-hydroxycholesterol inhibits the reaction [Estradiol results in increased activity of NOS2 protein] (PMID 17873880)
